# SMAD5 (SMAD family member 5)

Organism: Homo sapiens
Source: OmniPath curated transcription factor targets

Targets, with the resources that list them (5):
- GADD45G (growth arrest and DNA damage inducible gamma): CollecTRI, SIGNOR; PMID 22219353
- GATA3 (GATA binding protein 3): CollecTRI, SIGNOR; PMID 22219353
- HAND1 (heart and neural crest derivatives expressed 1): CollecTRI, SIGNOR; PMID 22219353
- SATB2 (SATB homeobox 2): CollecTRI, SIGNOR; PMID 22219353
- SMAD6 (SMAD family member 6): CollecTRI, GEREDB, SIGNOR; PMID 10692396, 16436528, 22219353
